A drug

Properties:
Formula: C8H16ClN3O2
Exact mass: 221.0931
Mol weight: 221.68

Efficacy:
Antineoplastic, Alkylating agent

Targets:
DNA

Class:
Antineoplastic
DG01677  Alkylating agent
DG01724  Nitrosourea

Name of this drug: Pentamustine (USAN)
KEGG drug D05417
Also called: Neptamustine (INN); Salisburystin (TN)

Classification:
Drug groups > Antineoplastic > DG01677  Alkylating agent > DG01724  Nitrosourea

Comment:
Nitrosourea

Cross-references:
CAS: 73105-03-0
PubChem: 47207089
LigandBox: D05417
NIKKAJI: J11.242I
